Reaction: Pyruvate + ATP <-> Phosphoenolpyruvate + ADP (SABIO-RK) (part 9 of 10)

Trachemys scripta: pyruvate kinase (EC 2.7.1.40). Source: Regulation of glycolytic enzymes during anoxia in the turtle Pseudemys scripta (PMID 2527474).
  ADP + Phosphoenolpyruvate => Pyruvate + ATP; tissue liver; S_half(Phosphoenolpyruvate) 0.0003 ± 5.8e-05 M, concentration(ADP) 0.002 M, Vmax 3.95e-07 ± 2.5e-08 katal g^-1
  ADP + Phosphoenolpyruvate => Pyruvate + ATP; tissue liver; S_half(Phosphoenolpyruvate) 0.000207 ± 3.4e-05 M, concentration(ADP) 0.002 M, Vmax 4.7e-07 ± 2.167e-08 katal g^-1
  ADP + Phosphoenolpyruvate => Pyruvate + ATP; tissue heart; Vmax 2.072e-06 ± 5.333e-08 katal g^-1, S_half(Phosphoenolpyruvate) 0.000156 ± 2.2e-05 M, concentration(ADP) 0.002 M
  ADP + Phosphoenolpyruvate => ATP + Pyruvate; tissue heart; S_half(Phosphoenolpyruvate) 0.000174 ± 2.4e-05 M, Vmax 2.237e-06 ± 2.217e-07 katal g^-1, concentration(ADP) 0.002 M
  ADP + Phosphoenolpyruvate => Pyruvate + ATP; tissue red muscle; concentration(ADP) 0.002 M, S_half(Phosphoenolpyruvate) 6.36e-05 ± 1.57e-05 M, Vmax 5.147e-06 ± 8.567e-07 katal g^-1
  Phosphoenolpyruvate + ADP => ATP + Pyruvate; tissue red muscle; S_half(Phosphoenolpyruvate) 6.45e-05 ± 1.36e-05 M, Vmax 3.583e-06 ± 4.933e-07 katal g^-1, concentration(ADP) 0.002 M
  Phosphoenolpyruvate + ADP => Pyruvate + ATP; tissue white muscle; S_half(Phosphoenolpyruvate) 9.5e-05 ± 1.5e-05 M, Vmax 4.262e-06 ± 4.733e-07 katal g^-1, concentration(ADP) 0.002 M
  ADP + Phosphoenolpyruvate => ATP + Pyruvate; tissue white muscle; concentration(ADP) 0.002 M, S_half(Phosphoenolpyruvate) 0.000134 ± 1.1e-05 M, Vmax 4.642e-06 ± 3.033e-07 katal g^-1
  Phosphoenolpyruvate + ADP => Pyruvate + ATP; tissue liver; concentration(Phosphoenolpyruvate) 0.0006 M, S_half(ADP) 0.000236 ± 5.8e-05 M, Vmax 3.95e-07 ± 2.5e-08 katal g^-1
  ADP + Phosphoenolpyruvate => Pyruvate + ATP; tissue liver; Vmax 4.7e-07 ± 2.167e-08 katal g^-1, concentration(Phosphoenolpyruvate) 0.0006 M, S_half(ADP) 0.000199 ± 1.3e-05 M
  ADP + Phosphoenolpyruvate => ATP + Pyruvate; tissue heart; concentration(Phosphoenolpyruvate) 0.0004 M, Vmax 2.072e-06 ± 5.333e-08 katal g^-1, S_half(ADP) 0.000189 ± 2.1e-05 M
  Phosphoenolpyruvate + ADP => Pyruvate + ATP; tissue heart; S_half(ADP) 0.000171 ± 9e-06 M, Vmax 2.237e-06 ± 2.217e-07 katal g^-1, concentration(Phosphoenolpyruvate) 0.0004 M
  ADP + Phosphoenolpyruvate => Pyruvate + ATP; tissue red muscle; concentration(Phosphoenolpyruvate) 0.0004 M, Vmax 5.147e-06 ± 8.567e-07 katal g^-1, S_half(ADP) 0.000228 ± 1.3e-05 M
  Phosphoenolpyruvate + ADP => ATP + Pyruvate; tissue red muscle; Vmax 3.583e-06 ± 4.933e-07 katal g^-1, S_half(ADP) 0.000276 ± 4.6e-05 M, concentration(Phosphoenolpyruvate) 0.0004 M
  Phosphoenolpyruvate + ADP => Pyruvate + ATP; tissue white muscle; concentration(Phosphoenolpyruvate) 0.0002 M, S_half(ADP) 0.000319 ± 6.6e-05 M, Vmax 4.262e-06 ± 4.733e-07 katal g^-1
  Phosphoenolpyruvate + ADP => ATP + Pyruvate; tissue white muscle; Vmax 4.642e-06 ± 3.033e-07 katal g^-1, S_half(ADP) 0.00017 ± 1.6e-05 M, concentration(Phosphoenolpyruvate) 0.0002 M
  ADP + Phosphoenolpyruvate => ATP + Pyruvate; tissue liver; activated by Fructose 1,6-bisphosphate; concentration(ADP) 0.002 M, concentration(Phosphoenolpyruvate) 5e-05 M, S_half(Fructose 1,6-diphosphate) 8.1e-07 ± 2.6e-07 M
  ADP + Phosphoenolpyruvate => Pyruvate + ATP; tissue liver; activated by Fructose 1,6-bisphosphate; S_half(Fructose 1,6-diphosphate) 6e-07 ± 2e-08 M, concentration(ADP) 0.002 M, concentration(Phosphoenolpyruvate) 5e-05 M
  ADP + Phosphoenolpyruvate => Pyruvate + ATP; tissue heart; activated by Fructose 1,6-bisphosphate; concentration(Phosphoenolpyruvate) 2e-05 M, concentration(ADP) 0.002 M, S_half(Fructose 1,6-diphosphate) 7e-08 ± 1e-08 M
  Phosphoenolpyruvate + ADP => Pyruvate + ATP; tissue heart; activated by Fructose 1,6-bisphosphate; concentration(Phosphoenolpyruvate) 2e-05 M, concentration(ADP) 0.002 M, S_half(Fructose 1,6-diphosphate) 6e-08 ± 2e-08 M
  Phosphoenolpyruvate + ADP => ATP + Pyruvate; tissue liver; IC50(ATP) 0.00324 ± 0.00088 M, concentration(ADP) 0.002 M, concentration(Phosphoenolpyruvate) 0.0006 M
  ADP + Phosphoenolpyruvate => ATP + Pyruvate; tissue liver; concentration(Phosphoenolpyruvate) 0.0006 M, IC50(ATP) 0.00378 ± 0.00026 M, concentration(ADP) 0.002 M
  Phosphoenolpyruvate + ADP => ATP + Pyruvate; tissue heart; concentration(ADP) 0.002 M, IC50(ATP) 0.0076 ± 0.00143 M, concentration(Phosphoenolpyruvate) 0.0004 M
  Phosphoenolpyruvate + ADP => Pyruvate + ATP; tissue heart; concentration(Phosphoenolpyruvate) 0.0004 M, concentration(ADP) 0.002 M, IC50(ATP) 0.00906 ± 0.00106 M
  ADP + Phosphoenolpyruvate => ATP + Pyruvate; tissue red muscle; IC50(ATP) 0.0148 ± 0.00131 M, concentration(Phosphoenolpyruvate) 0.0004 M, concentration(ADP) 0.002 M
  ADP + Phosphoenolpyruvate => Pyruvate + ATP; tissue red muscle; IC50(ATP) 0.0142 ± 0.00111 M, concentration(Phosphoenolpyruvate) 0.0004 M, concentration(ADP) 0.002 M
  Phosphoenolpyruvate + ADP => Pyruvate + ATP; tissue white muscle; concentration(Phosphoenolpyruvate) 0.0002 M, concentration(ADP) 0.002 M, IC50(ATP) 0.0105 ± 0.0006 M
  Phosphoenolpyruvate + ADP => Pyruvate + ATP; tissue white muscle; concentration(Phosphoenolpyruvate) 0.0002 M, IC50(ATP) 0.01 ± 0.0011 M, concentration(ADP) 0.002 M
  Phosphoenolpyruvate + ADP => Pyruvate + ATP; tissue liver; inhibited by Alanine; concentration(ADP) 0.002 M, IC50(Alanine) 0.00011 ± 2e-05 M, concentration(Phosphoenolpyruvate) 0.0006 M
  ADP + Phosphoenolpyruvate => Pyruvate + ATP; tissue liver; inhibited by Alanine; IC50(Alanine) 0.00016 ± 1e-05 M, concentration(ADP) 0.002 M, concentration(Phosphoenolpyruvate) 0.0006 M
  ADP + Phosphoenolpyruvate => Pyruvate + ATP; tissue heart; inhibited by Alanine; concentration(ADP) 0.002 M, IC50(Alanine) 0.00016 ± 5e-05 M, concentration(Phosphoenolpyruvate) 0.0004 M
  Phosphoenolpyruvate + ADP => ATP + Pyruvate; tissue heart; inhibited by Alanine; concentration(ADP) 0.002 M, IC50(Alanine) 0.00016 ± 2e-05 M, concentration(Phosphoenolpyruvate) 0.0004 M
  ADP + Phosphoenolpyruvate => Pyruvate + ATP; tissue white muscle; inhibited by Alanine; concentration(Phosphoenolpyruvate) 0.0002 M, IC50(Alanine) 0.00189 ± 0.00046 M, concentration(ADP) 0.002 M
  ADP + Phosphoenolpyruvate => Pyruvate + ATP; tissue white muscle; inhibited by Alanine; concentration(Phosphoenolpyruvate) 0.0002 M, concentration(ADP) 0.002 M, IC50(Alanine) 0.00108 ± 0.00029 M
Trichomonas vaginalis: pyruvate kinase (EC 2.7.1.40), TVAG_373720 (A2FQR3), TVAG_015950 (A2DP65), TVAG_373720 (A2FQR3). Source: Pyruvate kinase from Trichomonas vaginalis, an allosteric enzyme stimulated by ribose 5-phosphate and glycerate 3-phosphate (PMID 1518529).
  ADP + Phosphoenolpyruvate => ATP + Pyruvate; rate law Hyperbolic; pH 7, 30 °C; Km(ADP) 0.00015 M, concentration(Phosphoenolpyruvate) 0.001 M, concentration(ADP) 0 to 0.002 M
  Phosphoenolpyruvate + ADP => ATP + Pyruvate; rate law Hill Cooperativity; pH 7, 30 °C; concentration(Phosphoenolpyruvate) 0 to 0.001 M, concentration(ADP) 0.001 M, S_half(Phosphoenolpyruvate) 0.0001 M, Hill coefficient(Phosphoenolpyruvate) 1.75
  Phosphoenolpyruvate + ADP => Pyruvate + ATP; inhibited by Phosphate; rate law Hill Cooperativity; pH 7, 30 °C; concentration(ADP) 0.001 M, concentration(Phosphoenolpyruvate) 0 to 0.001 M, Hill coefficient(Phosphoenolpyruvate) 3.3, concentration(Phosphate) 0.001 M, S_half(Phosphoenolpyruvate) 0.00028 M
  ADP + Phosphoenolpyruvate => ATP + Pyruvate; inhibited by Phosphate; rate law Hill Cooperativity; pH 7, 30 °C; concentration(Phosphate) 0.005 M, S_half(Phosphoenolpyruvate) 0.000398 M, concentration(ADP) 0.001 M, Hill coefficient(Phosphoenolpyruvate) 3.6, concentration(Phosphoenolpyruvate) 0 to 0.001 M
  ADP + Phosphoenolpyruvate => ATP + Pyruvate; activated by Glycerate 3-phosphate; rate law Hill Cooperativity; pH 7, 30 °C; concentration(ADP) 0.001 M, S_half(Phosphoenolpyruvate) 5.2e-05 M, concentration(Phosphoenolpyruvate) 0 to 0.001 M, Hill coefficient(Phosphoenolpyruvate) 1.5, concentration(Glycerate 3-phosphate) 0.0001 M
  Phosphoenolpyruvate + ADP => Pyruvate + ATP; activated by Glycerate 3-phosphate; inhibited by Phosphate; rate law Hill Cooperativity; pH 7, 30 °C; concentration(Glycerate 3-phosphate) 0.0005 M, concentration(ADP) 0.001 M, concentration(Phosphoenolpyruvate) 0 to 0.001 M, Hill coefficient(Phosphoenolpyruvate) 2.3, concentration(Phosphate) 0.001 M, S_half(Phosphoenolpyruvate) 0.000168 M
  Phosphoenolpyruvate + ADP => ATP + Pyruvate; activated by Glycerate 3-phosphate; inhibited by Phosphate; rate law Hill Cooperativity; pH 7, 30 °C; S_half(Phosphoenolpyruvate) 0.00026 M, concentration(Glycerate 3-phosphate) 0.002 M, concentration(ADP) 0.001 M, concentration(Phosphate) 0.005 M, Hill coefficient(Phosphoenolpyruvate) 3.6, concentration(Phosphoenolpyruvate) 0 to 0.001 M
  ADP + Phosphoenolpyruvate => ATP + Pyruvate; activated by Ribose 5-phosphate; rate law Hill Cooperativity; pH 7, 30 °C; Hill coefficient(Phosphoenolpyruvate) 1.3, concentration(ADP) 0.001 M, concentration(Phosphoenolpyruvate) 0 to 0.001 M, concentration(Ribose 5-phosphate) 1e-06 M, S_half(Phosphoenolpyruvate) 4e-05 M
  Phosphoenolpyruvate + ADP => ATP + Pyruvate; activated by Ribose 5-phosphate; inhibited by Phosphate; rate law Hill Cooperativity; pH 7, 30 °C; concentration(Ribose 5-phosphate) 3e-05 M, Hill coefficient(Phosphoenolpyruvate) 2, concentration(Phosphate) 0.001 M, concentration(Phosphoenolpyruvate) 0 to 0.001 M, concentration(ADP) 0.001 M, S_half(Phosphoenolpyruvate) 7.9e-05 M
  Phosphoenolpyruvate + ADP => ATP + Pyruvate; activated by Ribose 5-phosphate; inhibited by Phosphate; rate law Hill Cooperativity; pH 7, 30 °C; concentration(Phosphate) 0.005 M, S_half(Phosphoenolpyruvate) 7.4e-05 M, concentration(Phosphoenolpyruvate) 0 to 0.001 M, Hill coefficient(Phosphoenolpyruvate) 1.9, concentration(ADP) 0.001 M, concentration(Ribose 5-phosphate) 8e-05 M
Trypanosoma brucei: pyruvate kinase (EC 2.7.1.40).
  Phosphoenolpyruvate + ADP => ATP + Pyruvate; rate law Michaelis-Menten; pH 7.5, 22 °C; Vmax 1.117e-06 ± 1.583e-07 mol s^-1 g^-1, concentration(Phosphoenolpyruvate) 0 to 0.003 M, Km(Phosphoenolpyruvate) 5.58e-05 ± 2.9e-06 M, concentration(ADP) 0.0003 M, concentration(Fructose 2,6-bisphosphate) 1e-05 M
  ADP + Phosphoenolpyruvate => Pyruvate + ATP; rate law Michaelis-Menten; pH 7.5, 22 °C; Km(ADP) 0.000353 ± 9.9e-05 M, concentration(ADP) 0 to 0.002 M, concentration(Phosphoenolpyruvate) 0.001 M, Vmax 0.002967 ± 0.0002667 mol s^-1 g^-1
  Phosphoenolpyruvate + ADP => ATP + Pyruvate; rate law Michaelis-Menten; pH 7.5, 22 °C; Km(ADP) 6.45e-05 ± 4.2e-06 M, concentration(ADP) 0 to 0.002 M, concentration(Phosphoenolpyruvate) 0.002 M, Vmax 0.003167 ± 0.0004667 mol s^-1 g^-1, concentration(Fructose 2,6-bisphosphate) 1e-05 M
  Phosphoenolpyruvate + ADP => ATP + Pyruvate; rate law Michaelis-Menten; pH 7.5, 22 °C; concentration(Phosphoenolpyruvate) 0 to 0.003 M, concentration(Fructose 2,6-bisphosphate) 1e-05 M, Km(Phosphoenolpyruvate) 4.85e-05 ± 3.6e-06 M, concentration(ADP) 0.0003 M, Vmax 0.002483 ± 0.0003833 mol s^-1 g^-1
  Phosphoenolpyruvate + ADP => Pyruvate + ATP; rate law Hill Cooperativity; pH 7.5, 22 °C; concentration(Phosphoenolpyruvate) 0 to 0.003 M, S_half(Phosphoenolpyruvate) 0.000971 ± 7.6e-05 M, Vmax 0.002733 ± 0.0004333 mol s^-1 g^-1, concentration(ADP) 0.0003 M, Hill coefficient(Phosphoenolpyruvate) 2.53 ± 0.2
  Phosphoenolpyruvate + ADP => ATP + Pyruvate; rate law Hill Cooperativity; pH 7.5, 22 °C; Vmax 0.002367 ± 0.0003333 mol s^-1 g^-1, Hill coefficient(Phosphoenolpyruvate) 2.53 ± 0.17, concentration(Phosphoenolpyruvate) 0 to 0.003 M, concentration(ADP) 0.001 M, S_half(Phosphoenolpyruvate) 0.000661 ± 4.9e-05 M
  Phosphoenolpyruvate + ADP => ATP + Pyruvate; rate law Michaelis-Menten; pH 7.5, 22 °C; concentration(ADP) 0.001 M, concentration(Phosphoenolpyruvate) 0.0005 M, concentration(Fructose 2,6-bisphosphate) 0 to 1e-06 M, Km(Fructose 2,6-bisphosphate) 2.24e-07 ± 5e-08 M
  ADP + Phosphoenolpyruvate => ATP + Pyruvate; rate law Michaelis-Menten; pH 7.5, 22 °C; concentration(Phosphoenolpyruvate) 0.002 M, Km(ADP) 0.000358 ± 6.9e-05 M, Vmax 0.00365 ± 0.0001833 mol s^-1 g^-1, concentration(ADP) 0 to 0.002 M
Trypanosoma brucei: pyruvate kinase (EC 2.7.1.40). Source: Some kinetic properties of pyruvate kinase from Trypanosoma brucei (PMID 1371328).
  ADP + Phosphoenolpyruvate => ATP + Pyruvate; cofactor Mg2+; rate law Hill Cooperativity; pH 7.2, 25 °C; S_half(Phosphoenolpyruvate) 0.00148 M, Hill coefficient(Phosphoenolpyruvate) 2.4, concentration(Mg2+) 0.006 M, concentration(ADP) 0.002 M, kcat 0.00056 s^-1
  ADP + Phosphoenolpyruvate => Pyruvate + ATP; cofactor Co2+; rate law Hill Cooperativity; pH 7.2, 25 °C; S_half(Phosphoenolpyruvate) 0.00389 M, concentration(ADP) 0.002 M, Hill coefficient(Phosphoenolpyruvate) 1.2, concentration(Co2+) 0.001 M, kcat 0.0003083 s^-1
  Phosphoenolpyruvate + ADP => Pyruvate + ATP; cofactor Mn2+; rate law Hill Cooperativity; pH 7.2, 25 °C; kcat 0.0002567 s^-1, Hill coefficient(Phosphoenolpyruvate) 2, S_half(Phosphoenolpyruvate) 0.00028 M, concentration(ADP) 0.002 M, concentration(Mn2+) 0.001 M
  ADP + Phosphoenolpyruvate => Pyruvate + ATP; activated by Ribulose 1,5-bisphosphate; cofactor Mg2+; rate law Hill Cooperativity; pH 7.2, 25 °C; concentration(Mg2+) 0.006 M, Hill coefficient(Phosphoenolpyruvate) 1.5, S_half(Phosphoenolpyruvate) 0.0004 M, kcat 0.0005433 s^-1, concentration(ADP) 0.002 M, concentration(Ribulose 1,5-bisphosphate) 0.0001 M
  Phosphoenolpyruvate + ADP => Pyruvate + ATP; activated by Ribulose 1,5-bisphosphate; cofactor Co2+; rate law Hill Cooperativity; pH 7.2, 25 °C; concentration(ADP) 0.002 M, Hill coefficient(Phosphoenolpyruvate) 0.95, concentration(Co2+) 0.001 M, S_half(Phosphoenolpyruvate) 0.00023 M, kcat 0.0001137 s^-1, concentration(Ribulose 1,5-bisphosphate) 0.0001 M
  ADP + Phosphoenolpyruvate => Pyruvate + ATP; activated by Ribulose 1,5-bisphosphate; cofactor Mn2+; rate law Hill Cooperativity; pH 7.2, 25 °C; S_half(Phosphoenolpyruvate) 7e-05 M, concentration(Mn2+) 0.001 M, concentration(Ribulose 1,5-bisphosphate) 0.0001 M, Hill coefficient(Phosphoenolpyruvate) 0.99, kcat 0.00017 s^-1, concentration(ADP) 0.002 M
  Phosphoenolpyruvate + ADP => Pyruvate + ATP; activated by 5-Phospho-alpha-D-ribose 1-diphosphate; cofactor Mg2+; rate law Hill Cooperativity; pH 7.2, 25 °C; S_half(Phosphoenolpyruvate) 0.00075 M, kcat 0.0004833 s^-1, Hill coefficient(Phosphoenolpyruvate) 2, concentration(5-Phospho-alpha-D-ribose 1-diphosphate) 0.001 M, concentration(Mg2+) 0.006 M, concentration(ADP) 0.002 M
  Phosphoenolpyruvate + ADP => Pyruvate + ATP; activated by 5-Phospho-alpha-D-ribose 1-diphosphate; cofactor Co2+; rate law Hill Cooperativity; pH 7.2, 25 °C; concentration(ADP) 0.002 M, kcat 0.000122 s^-1, S_half(Phosphoenolpyruvate) 0.00057 M, concentration(Co2+) 0.001 M, Hill coefficient(Phosphoenolpyruvate) 0.95, concentration(5-Phospho-alpha-D-ribose 1-diphosphate) 0.001 M
  Phosphoenolpyruvate + ADP => Pyruvate + ATP; activated by 5-Phospho-alpha-D-ribose 1-diphosphate; cofactor Mn2+; rate law Hill Cooperativity; pH 7.2, 25 °C; kcat 0.0001917 s^-1, Hill coefficient(Phosphoenolpyruvate) 1, concentration(5-Phospho-alpha-D-ribose 1-diphosphate) 0.001 M, concentration(Mn2+) 0.001 M, concentration(ADP) 0.002 M, S_half(Phosphoenolpyruvate) 0.00013 M
  ADP + Phosphoenolpyruvate => ATP + Pyruvate; activated by Fructose 2,6-bisphosphate; cofactor Mg2+; rate law Hill Cooperativity; pH 7.2, 25 °C; concentration(Mg2+) 0.006 M, concentration(Fructose 2,6-bisphosphate) 5e-07 M, concentration(ADP) 0.002 M, S_half(Phosphoenolpyruvate) 0.00015 M, kcat 0.0004767 s^-1, Hill coefficient(Phosphoenolpyruvate) 1
  ADP + Phosphoenolpyruvate => Pyruvate + ATP; activated by Fructose 2,6-bisphosphate; cofactor Co2+; rate law Hill Cooperativity; pH 7.2, 25 °C; Hill coefficient(Phosphoenolpyruvate) 1, concentration(Fructose 2,6-bisphosphate) 1e-06 M, S_half(Phosphoenolpyruvate) 0.00107 M, concentration(ADP) 0.002 M, kcat 0.00018 s^-1, concentration(Co2+) 0.001 M
  ADP + Phosphoenolpyruvate => Pyruvate + ATP; activated by Fructose 2,6-bisphosphate; cofactor Mn2+; rate law Hill Cooperativity; pH 7.2, 25 °C; concentration(Mn2+) 0.001 M, kcat 0.0002083 s^-1, Hill coefficient(Phosphoenolpyruvate) 0.99, S_half(Phosphoenolpyruvate) 7e-05 M, concentration(ADP) 0.002 M, concentration(Fructose 2,6-bisphosphate) 2e-06 M
  Phosphoenolpyruvate + ADP => Pyruvate + ATP; activated by Fructose 1,6-bisphosphate; cofactor Mg2+; rate law Hill Cooperativity; pH 7.2, 25 °C; Hill coefficient(Phosphoenolpyruvate) 1.4, concentration(Mg2+) 0.006 M, concentration(ADP) 0.002 M, kcat 0.0005167 s^-1, concentration(Fructose 1,6-bisphosphate) 0.0005 M, S_half(Phosphoenolpyruvate) 0.00046 M
  ADP + Phosphoenolpyruvate => ATP + Pyruvate; activated by Fructose 1,6-bisphosphate; cofactor Co2+; rate law Hill Cooperativity; pH 7.2, 25 °C; concentration(Co2+) 0.001 M, concentration(Fructose 1,6-bisphosphate) 0.005 M, Hill coefficient(Phosphoenolpyruvate) 1, kcat 0.00029 s^-1, S_half(Phosphoenolpyruvate) 0.00076 M, concentration(ADP) 0.002 M
  ADP + Phosphoenolpyruvate => ATP + Pyruvate; activated by Fructose 1,6-bisphosphate; cofactor Mn2+; rate law Hill Cooperativity; pH 7.2, 25 °C; concentration(ADP) 0.002 M, concentration(Fructose 1,6-bisphosphate) 0.005 M, Hill coefficient(Phosphoenolpyruvate) 1.1, concentration(Mn2+) 0.001 M, kcat 0.0002567 s^-1, S_half(Phosphoenolpyruvate) 0.00038 M
  ADP + Phosphoenolpyruvate => Pyruvate + ATP; activated by Glucose 1,6-bisphosphate; cofactor Mg2+; rate law Hill Cooperativity; pH 7.2, 25 °C; kcat 0.00056 s^-1, concentration(Mg2+) 0.006 M, concentration(Glucose 1,6-bisphosphate) 0.001 M, Hill coefficient(Phosphoenolpyruvate) 1.3, S_half(Phosphoenolpyruvate) 0.00044 M, concentration(ADP) 0.002 M
  Phosphoenolpyruvate + ADP => ATP + Pyruvate; activated by Glucose 1,6-bisphosphate; cofactor Co2+; rate law Hill Cooperativity; pH 7.2, 25 °C; Hill coefficient(Phosphoenolpyruvate) 1, concentration(Glucose 1,6-bisphosphate) 0.005 M, concentration(Co2+) 0.001 M, S_half(Phosphoenolpyruvate) 0.00037 M, kcat 0.0002967 s^-1, concentration(ADP) 0.002 M
  ADP + Phosphoenolpyruvate => ATP + Pyruvate; activated by Glucose 1,6-bisphosphate; cofactor Mn2+; rate law Hill Cooperativity; pH 7.2, 25 °C; Hill coefficient(Phosphoenolpyruvate) 1.11, concentration(ADP) 0.002 M, S_half(Phosphoenolpyruvate) 0.00011 M, concentration(Glucose 1,6-bisphosphate) 0.002 M, concentration(Mn2+) 0.001 M, kcat 0.0001933 s^-1
  ADP + Phosphoenolpyruvate => Pyruvate + ATP; cofactor Mg2+; rate law Hill Cooperativity; pH 7.2, 25 °C; Hill coefficient(Mg2+) 2.4, concentration(Phosphoenolpyruvate) 0.005 M, S_half(Mg2+) 0.00124 M, concentration(ADP) 0.002 M, kcat 0.0005567 s^-1
  ADP + Phosphoenolpyruvate => ATP + Pyruvate; cofactor Co2+; rate law Hill Cooperativity; pH 7.2, 25 °C; concentration(ADP) 0.002 M, concentration(Phosphoenolpyruvate) 0.005 M, kcat 0.00017 s^-1, Hill coefficient(Co2+) 2.4, S_half(Co2+) 0.00034 M
  Phosphoenolpyruvate + ADP => Pyruvate + ATP; cofactor Mn2+; rate law Hill Cooperativity; pH 7.2, 25 °C; Hill coefficient(Mn2+) 1.4, concentration(ADP) 0.002 M, kcat 0.0002417 s^-1, concentration(Phosphoenolpyruvate) 0.005 M, S_half(Mn2+) 7e-05 M
  ADP + Phosphoenolpyruvate => Pyruvate + ATP; activated by Ribulose 1,5-bisphosphate; cofactor Mg2+; rate law Hill Cooperativity; pH 7.2, 25 °C; Hill coefficient(Mg2+) 1.9, concentration(ADP) 0.002 M, concentration(Phosphoenolpyruvate) 0.005 M, concentration(Ribulose 1,5-bisphosphate) 0.0001 M, S_half(Mg2+) 0.00036 M, kcat 0.0005233 s^-1
  Phosphoenolpyruvate + ADP => ATP + Pyruvate; activated by Ribulose 1,5-bisphosphate; cofactor Co2+; rate law Hill Cooperativity; pH 7.2, 25 °C; concentration(Ribulose 1,5-bisphosphate) 0.0001 M, Hill coefficient(Co2+) 1.6, S_half(Co2+) 8e-05 M, concentration(ADP) 0.002 M, kcat 0.0001333 s^-1, concentration(Phosphoenolpyruvate) 0.005 M
  Phosphoenolpyruvate + ADP => Pyruvate + ATP; activated by Ribulose 1,5-bisphosphate; cofactor Mn2+; rate law Hill Cooperativity; pH 7.2, 25 °C; Hill coefficient(Mn2+) 1.8, S_half(Mn2+) 2e-05 M, concentration(Ribulose 1,5-bisphosphate) 0.0001 M, concentration(ADP) 0.002 M, concentration(Phosphoenolpyruvate) 0.005 M, kcat 0.0002217 s^-1
  Phosphoenolpyruvate + ADP => Pyruvate + ATP; activated by 5-Phospho-alpha-D-ribose 1-diphosphate; cofactor Mg2+; rate law Hill Cooperativity; pH 7.2, 25 °C; Hill coefficient(Mg2+) 2.1, concentration(5-Phospho-alpha-D-ribose 1-diphosphate) 0.001 M, concentration(ADP) 0.002 M, kcat 0.0005233 s^-1, S_half(Mg2+) 0.0007 M, concentration(Phosphoenolpyruvate) 0.005 M
  Phosphoenolpyruvate + ADP => ATP + Pyruvate; activated by 5-Phospho-alpha-D-ribose 1-diphosphate; cofactor Co2+; rate law Hill Cooperativity; pH 7.2, 25 °C; concentration(Phosphoenolpyruvate) 0.005 M, S_half(Co2+) 0.00025 M, concentration(ADP) 0.002 M, Hill coefficient(Co2+) 1.6, kcat 0.000141 s^-1, concentration(5-Phospho-alpha-D-ribose 1-diphosphate) 0.001 M
  Phosphoenolpyruvate + ADP => Pyruvate + ATP; activated by 5-Phospho-alpha-D-ribose 1-diphosphate; cofactor Mn2+; rate law Hill Cooperativity; pH 7.2, 25 °C; concentration(ADP) 0.002 M, concentration(Phosphoenolpyruvate) 0.005 M, S_half(Mn2+) 4e-05 M, kcat 0.0002417 s^-1, concentration(5-Phospho-alpha-D-ribose 1-diphosphate) 0.001 M, Hill coefficient(Mn2+) 1.5
  Phosphoenolpyruvate + ADP => ATP + Pyruvate; activated by Fructose 2,6-bisphosphate; cofactor Mg2+; rate law Hill Cooperativity; pH 7.2, 25 °C; Hill coefficient(Mg2+) 1, concentration(Fructose 2,6-bisphosphate) 1e-06 M, S_half(Mg2+) 0.0002 M, concentration(Phosphoenolpyruvate) 0.005 M, concentration(ADP) 0.002 M, kcat 0.0005717 s^-1
  ADP + Phosphoenolpyruvate => ATP + Pyruvate; activated by Fructose 2,6-bisphosphate; cofactor Co2+; rate law Hill Cooperativity; pH 7.2, 25 °C; concentration(ADP) 0.002 M, S_half(Co2+) 2e-05 M, Hill coefficient(Co2+) 1, kcat 0.0001543 s^-1, concentration(Phosphoenolpyruvate) 0.005 M, concentration(Fructose 2,6-bisphosphate) 1e-06 M
  Phosphoenolpyruvate + ADP => ATP + Pyruvate; activated by Fructose 2,6-bisphosphate; cofactor Mn2+; rate law Hill Cooperativity; pH 7.2, 25 °C; concentration(ADP) 0.002 M, Hill coefficient(Mn2+) 1.1, kcat 0.0002483 s^-1, concentration(Phosphoenolpyruvate) 0.005 M, concentration(Fructose 2,6-bisphosphate) 1e-06 M, S_half(Mn2+) 3e-05 M
  Phosphoenolpyruvate + ADP => Pyruvate + ATP; activated by Fructose 1,6-bisphosphate; cofactor Mg2+; rate law Hill Cooperativity; pH 7.2, 25 °C; concentration(Phosphoenolpyruvate) 0.005 M, concentration(ADP) 0.002 M, concentration(Fructose 1,6-bisphosphate) 0.005 M, S_half(Mg2+) 0.00051 M, Hill coefficient(Mg2+) 1.1, kcat 0.0005833 s^-1
  ADP + Phosphoenolpyruvate => Pyruvate + ATP; activated by Fructose 1,6-bisphosphate; cofactor Co2+; rate law Hill Cooperativity; pH 7.2, 25 °C; S_half(Co2+) 0.00018 M, concentration(Phosphoenolpyruvate) 0.005 M, concentration(ADP) 0.002 M, Hill coefficient(Co2+) 1.1, kcat 0.000205 s^-1, concentration(Fructose 1,6-bisphosphate) 0.005 M
  ADP + Phosphoenolpyruvate => Pyruvate + ATP; activated by Fructose 1,6-bisphosphate; cofactor Mn2+; rate law Hill Cooperativity; pH 7.2, 25 °C; S_half(Mn2+) 6e-05 M, concentration(Phosphoenolpyruvate) 0.005 M, concentration(ADP) 0.002 M, concentration(Fructose 1,6-bisphosphate) 0.005 M, Hill coefficient(Mn2+) 1.1, kcat 0.0002867 s^-1
  Phosphoenolpyruvate + ADP => Pyruvate + ATP; activated by Glucose 1,6-bisphosphate; cofactor Mg2+; rate law Hill Cooperativity; pH 7.2, 25 °C; concentration(Glucose 1,6-bisphosphate) 0.001 M, concentration(Phosphoenolpyruvate) 0.005 M, concentration(ADP) 0.002 M, Hill coefficient(Mg2+) 1.2, kcat 0.0006117 s^-1, S_half(Mg2+) 0.00049 M
  ADP + Phosphoenolpyruvate => Pyruvate + ATP; activated by Glucose 1,6-bisphosphate; cofactor Co2+; rate law Hill Cooperativity; pH 7.2, 25 °C; concentration(Phosphoenolpyruvate) 0.005 M, concentration(ADP) 0.002 M, kcat 0.000195 s^-1, S_half(Co2+) 0.0002 M, concentration(Glucose 1,6-bisphosphate) 0.001 M, Hill coefficient(Co2+) 1
  Phosphoenolpyruvate + ADP => Pyruvate + ATP; activated by Glucose 1,6-bisphosphate; cofactor Mn2+; rate law Hill Cooperativity; pH 7.2, 25 °C; kcat 0.0002733 s^-1, concentration(Glucose 1,6-bisphosphate) 0.001 M, concentration(Phosphoenolpyruvate) 0.005 M, S_half(Mn2+) 7e-05 M, Hill coefficient(Mn2+) 1.1, concentration(ADP) 0.002 M
  ADP + Phosphoenolpyruvate => ATP + Pyruvate; activated by Ribulose 1,5-bisphosphate; cofactor Mg2+; rate law Hill Cooperativity; pH 7.2, 25 °C; S_half(Ribulose 1,5-bisphosphate) 1.2e-05 M, concentration(Mg2+) 0.006 M, kcat 0.0004833 s^-1, concentration(ADP) 0.002 M, concentration(Phosphoenolpyruvate) 0.0007 M, Hill coefficient(Ribulose 1,5-bisphosphate) 0.94
  Phosphoenolpyruvate + ADP => Pyruvate + ATP; activated by Ribulose 1,5-bisphosphate; cofactor Co2+; rate law Hill Cooperativity; pH 7.2, 25 °C; kcat 9e-05 s^-1, Hill coefficient(Ribulose 1,5-bisphosphate) 1, S_half(Ribulose 1,5-bisphosphate) 3.3e-06 M, concentration(Phosphoenolpyruvate) 0.001 M, concentration(ADP) 0.002 M, concentration(Co2+) 0.001 M
  Phosphoenolpyruvate + ADP => Pyruvate + ATP; activated by 5-Phospho-alpha-D-ribose 1-diphosphate; cofactor Mg2+; rate law Hill Cooperativity; pH 7.2, 25 °C; concentration(Mg2+) 0.006 M, S_half(5-Phospho-alpha-D-ribose 1-diphosphate) 0.000113 M, concentration(ADP) 0.002 M, kcat 0.00029 s^-1, concentration(Phosphoenolpyruvate) 0.0007 M, Hill coefficient(5-Phospho-alpha-D-ribose 1-diphosphate) 0.98
  ADP + Phosphoenolpyruvate => ATP + Pyruvate; activated by 5-Phospho-alpha-D-ribose 1-diphosphate; cofactor Co2+; rate law Hill Cooperativity; pH 7.2, 25 °C; concentration(ADP) 0.002 M, concentration(Co2+) 0.001 M, Hill coefficient(5-Phospho-alpha-D-ribose 1-diphosphate) 2.3, concentration(Phosphoenolpyruvate) 0.001 M, kcat 7.5e-05 s^-1, S_half(5-Phospho-alpha-D-ribose 1-diphosphate) 8.7e-06 M
  ADP + Phosphoenolpyruvate => Pyruvate + ATP; activated by Fructose 2,6-bisphosphate; cofactor Mg2+; rate law Hill Cooperativity; pH 7.2, 25 °C; Hill coefficient(Fructose 2,6-bisphosphate) 1, concentration(ADP) 0.002 M, concentration(Phosphoenolpyruvate) 0.0007 M, concentration(Mg2+) 0.006 M, kcat 0.0004567 s^-1, S_half(Fructose 2,6-bisphosphate) 6e-08 M
  ADP + Phosphoenolpyruvate => Pyruvate + ATP; activated by Fructose 2,6-bisphosphate; cofactor Co2+; rate law Hill Cooperativity; pH 7.2, 25 °C; concentration(Co2+) 0.001 M, concentration(Phosphoenolpyruvate) 0.001 M, kcat 0.0001 s^-1, concentration(ADP) 0.002 M, S_half(Fructose 2,6-bisphosphate) 2e-08 M, Hill coefficient(Fructose 2,6-bisphosphate) 1
  ADP + Phosphoenolpyruvate => ATP + Pyruvate; activated by Fructose 2,6-bisphosphate; cofactor Mn2+; rate law Hill Cooperativity; pH 7.2, 25 °C; Hill coefficient(Fructose 2,6-bisphosphate) 1, S_half(Fructose 2,6-bisphosphate) 2e-08 M, kcat 0.00014 s^-1, concentration(Phosphoenolpyruvate) 0.0001 M, concentration(Mn2+) 0.001 M, concentration(ADP) 0.002 M
  ADP + Phosphoenolpyruvate => ATP + Pyruvate; activated by Fructose 1,6-bisphosphate; cofactor Mg2+; rate law Hill Cooperativity; pH 7.2, 25 °C; S_half(Fructose 1,6-bisphosphate) 0.000121 M, concentration(Phosphoenolpyruvate) 0.0007 M, Hill coefficient(Fructose 1,6-bisphosphate) 1.2, concentration(Mg2+) 0.006 M, concentration(ADP) 0.002 M, kcat 0.0003867 s^-1
  Phosphoenolpyruvate + ADP => ATP + Pyruvate; activated by Fructose 1,6-bisphosphate; cofactor Co2+; rate law Hill Cooperativity; pH 7.2, 25 °C; Hill coefficient(Fructose 1,6-bisphosphate) 1, concentration(ADP) 0.002 M, concentration(Co2+) 0.001 M, kcat 0.0001767 s^-1, S_half(Fructose 1,6-bisphosphate) 0.00062 M, concentration(Phosphoenolpyruvate) 0.001 M
  Phosphoenolpyruvate + ADP => Pyruvate + ATP; activated by Fructose 1,6-bisphosphate; cofactor Mn2+; rate law Hill Cooperativity; pH 7.2, 25 °C; Hill coefficient(Fructose 1,6-bisphosphate) 1, concentration(ADP) 0.002 M, concentration(Phosphoenolpyruvate) 0.0001 M, concentration(Mn2+) 0.001 M, S_half(Fructose 1,6-bisphosphate) 2e-05 M, kcat 0.0001317 s^-1
  ADP + Phosphoenolpyruvate => Pyruvate + ATP; activated by Glucose 1,6-bisphosphate; cofactor Mg2+; rate law Hill Cooperativity; pH 7.2, 25 °C; concentration(ADP) 0.002 M, concentration(Phosphoenolpyruvate) 0.0007 M, S_half(Glucose 1,6-bisphosphate) 0.000169 M, kcat 0.00048 s^-1, Hill coefficient(Glucose 1,6-bisphosphate) 1.2, concentration(Mg2+) 0.006 M
  Phosphoenolpyruvate + ADP => Pyruvate + ATP; activated by Glucose 1,6-bisphosphate; cofactor Co2+; rate law Hill Cooperativity; pH 7.2, 25 °C; concentration(Co2+) 0.001 M, kcat 0.00032 s^-1, Hill coefficient(Glucose 1,6-bisphosphate) 1.1, concentration(ADP) 0.002 M, S_half(Glucose 1,6-bisphosphate) 0.00262 M, concentration(Phosphoenolpyruvate) 0.001 M
  ADP + Phosphoenolpyruvate => Pyruvate + ATP; activated by Glucose 1,6-bisphosphate; cofactor Mn2+; rate law Hill Cooperativity; pH 7.2, 25 °C; Hill coefficient(Glucose 1,6-bisphosphate) 1, kcat 0.0001033 s^-1, concentration(Phosphoenolpyruvate) 0.0001 M, concentration(ADP) 0.002 M, concentration(Mn2+) 0.001 M, S_half(Glucose 1,6-bisphosphate) 0.00013 M
  Phosphoenolpyruvate + ADP => ATP + Pyruvate; cofactor Mg2+; rate law Hill Cooperativity; pH 5.8, 25 °C; concentration(ADP) 0.002 M, Hill coefficient(Phosphoenolpyruvate) 2.46, kcat 0.0006443 s^-1, S_half(Phosphoenolpyruvate) 0.0012 M, concentration(Mg2+) 0.006 M
  Phosphoenolpyruvate + ADP => Pyruvate + ATP; cofactor Mg2+; rate law Hill Cooperativity; pH 6.2, 25 °C; S_half(Phosphoenolpyruvate) 0.00105 M, Hill coefficient(Phosphoenolpyruvate) 2.29, concentration(ADP) 0.002 M, kcat 0.0007047 s^-1, concentration(Mg2+) 0.006 M
  ADP + Phosphoenolpyruvate => ATP + Pyruvate; cofactor Mg2+; rate law Hill Cooperativity; pH 6.9, 25 °C; concentration(ADP) 0.002 M, S_half(Phosphoenolpyruvate) 0.00102 M, concentration(Mg2+) 0.006 M, Hill coefficient(Phosphoenolpyruvate) 2.13, kcat 0.0004832 s^-1
  ADP + Phosphoenolpyruvate => Pyruvate + ATP; cofactor Mg2+; rate law Hill Cooperativity; pH 7.2, 25 °C; Hill coefficient(Phosphoenolpyruvate) 2.2, S_half(Phosphoenolpyruvate) 0.00114 M, concentration(Mg2+) 0.006 M, kcat 0.0005033 s^-1, concentration(ADP) 0.002 M
  Phosphoenolpyruvate + ADP => Pyruvate + ATP; cofactor Mg2+; rate law Hill Cooperativity; pH 7.4, 25 °C; concentration(ADP) 0.002 M, kcat 0.0003623 s^-1, S_half(Phosphoenolpyruvate) 0.0012 M, concentration(Mg2+) 0.006 M, Hill coefficient(Phosphoenolpyruvate) 1.62
  ADP + Phosphoenolpyruvate => ATP + Pyruvate; cofactor Mg2+; rate law Hill Cooperativity; pH 7.9, 25 °C; S_half(Phosphoenolpyruvate) 0.00116 M, kcat 0.00029 s^-1, concentration(Mg2+) 0.006 M, Hill coefficient(Phosphoenolpyruvate) 1.14, concentration(ADP) 0.002 M
  Phosphoenolpyruvate + ADP => Pyruvate + ATP; activated by Fructose 2,6-bisphosphate; cofactor Mg2+; rate law Hill Cooperativity; pH 5.8, 25 °C; concentration(Phosphoenolpyruvate) 0.0007 M, concentration(Mg2+) 0.006 M, kcat 0.0005033 s^-1, S_half(Fructose 2,6-bisphosphate) 1.57e-07 M, Hill coefficient(Fructose 2,6-bisphosphate) 1.95, concentration(ADP) 0.002 M
  Phosphoenolpyruvate + ADP => Pyruvate + ATP; activated by Fructose 2,6-bisphosphate; cofactor Mg2+; rate law Hill Cooperativity; pH 6.3, 25 °C; Hill coefficient(Fructose 2,6-bisphosphate) 1.45, concentration(ADP) 0.002 M, kcat 0.0005315 s^-1, S_half(Fructose 2,6-bisphosphate) 6.5e-08 M, concentration(Mg2+) 0.006 M, concentration(Phosphoenolpyruvate) 0.0007 M
  ADP + Phosphoenolpyruvate => Pyruvate + ATP; activated by Fructose 2,6-bisphosphate; cofactor Mg2+; rate law Hill Cooperativity; pH 6.9, 25 °C; concentration(Mg2+) 0.006 M, concentration(ADP) 0.002 M, Hill coefficient(Fructose 2,6-bisphosphate) 1.05, kcat 0.0005073 s^-1, S_half(Fructose 2,6-bisphosphate) 3.4e-08 M, concentration(Phosphoenolpyruvate) 0.0007 M
  Phosphoenolpyruvate + ADP => Pyruvate + ATP; activated by Fructose 2,6-bisphosphate; cofactor Mg2+; rate law Hill Cooperativity; pH 7.2, 25 °C; concentration(ADP) 0.002 M, concentration(Mg2+) 0.006 M, concentration(Phosphoenolpyruvate) 0.0007 M, Hill coefficient(Fructose 2,6-bisphosphate) 1.03, kcat 0.0004588 s^-1, S_half(Fructose 2,6-bisphosphate) 5.6e-08 M
  ADP + Phosphoenolpyruvate => Pyruvate + ATP; activated by Fructose 2,6-bisphosphate; cofactor Mg2+; rate law Hill Cooperativity; pH 7.4, 25 °C; concentration(Mg2+) 0.006 M, Hill coefficient(Fructose 2,6-bisphosphate) 1.13, concentration(ADP) 0.002 M, kcat 0.0003423 s^-1, concentration(Phosphoenolpyruvate) 0.0007 M, S_half(Fructose 2,6-bisphosphate) 2.5e-08 M
Trypanosoma brucei: pyruvate kinase (EC 2.7.1.40). Source: Some kinetic properties of pyruvate kinase from Trypanosoma brucei (PMID 1371328).
  Phosphoenolpyruvate + ADP => ATP + Pyruvate; activated by Fructose 2,6-bisphosphate; cofactor Mg2+; rate law Hill Cooperativity; pH 7.8, 25 °C; kcat 0.0002778 s^-1, concentration(Phosphoenolpyruvate) 0.0007 M, concentration(Mg2+) 0.006 M, concentration(ADP) 0.002 M, S_half(Fructose 2,6-bisphosphate) 3.9e-08 M, Hill coefficient(Fructose 2,6-bisphosphate) 1.16
Trypanosoma brucei: pyruvate kinase (EC 2.7.1.40). Source: Alteration of pyruvate metabolism in African trypanosomes during differentiation from bloodstream into insect forms (PMID 8053690).
  ADP + Phosphoenolpyruvate => Pyruvate + ATP; tissue procyclic form; rate law Michaelis-Menten; pH 7.5, 22 °C; Vmax 1.117e-06 ± 1.583e-07 mol s^-1 g^-1, concentration(ADP) 5e-05 to 0.0004 M, concentration(Phosphoenolpyruvate) 0.002 M, Km(ADP) 0.000116 ± 1.6e-05 M
  Phosphoenolpyruvate + ADP => Pyruvate + ATP; tissue procyclic form; rate law Hill Cooperativity; pH 7.5, 22 °C; concentration(Phosphoenolpyruvate) 0 to 0.003 M, Vmax 1.117e-06 ± 1.583e-07 mol s^-1 g^-1, Hill coefficient(Phosphoenolpyruvate) 2.86 ± 0.04, concentration(ADP) 0.0003 M, S_half(Phosphoenolpyruvate) 0.00155 ± 4.9e-05 M